One subsystem of iBWG_1329, a genome-scale metabolic model of Escherichia coli BW2952: 41 reactions and 40 genes.

- S-Adenosyl-L-methionine + H+ => S-Adenosylmethioninamine + CO2 in the cytosol. Adenosylmethionine decarboxylase (EC 4.1.1.50), encoded by BWG_RS00610. Rhea 15982, 15983; KEGG R00178; MetaNetX MNXR95455.
- 1,5-Diaminopentane + S-Adenosylmethioninamine => 5-Methylthioadenosine + H+ + N-3-aminopropyl-1,5-diaminopentane in the cytosol. Aminopropylcadaverine synthase (EC 2.5.1.16), encoded by BWG_RS00615. Rhea 33387, 33389; KEGG R08359; MetaNetX MNXR95867.
- 5-Methylthioadenosine + H2O => 5-Methylthio-D-ribose + Adenine in the cytosol. Methylthioadenosine nucleosidase (EC 3.2.2.9, 3.2.2.16), encoded by BWG_RS00810. Rhea 13620, 13619; KEGG R01401; MetaNetX MNXR101744.
- S-Adenosylmethioninamine + Putrescine => 5-Methylthioadenosine + H+ + Spermidine in the cytosol. Spermidine synthase (EC 2.5.1.16), encoded by BWG_RS00615. Rhea 12724, 12721; KEGG R01920; MetaNetX MNXR95860.
- ATP + Reduced glutathione + Spermidine => ADP + Glutathionylspermidine + H+ + Phosphate in the cytosol. Glutathionylspermidine synthetase (EC 6.3.1.8, 6.3.1.9), encoded by BWG_RS14975. Rhea 21272, 21273; KEGG R01917; MetaNetX MNXR100438.
- Glutathionylspermidine + H2O => Reduced glutathione + Spermidine in the cytosol. Glutathionylspermidine amidase (EC 3.5.1.-, 3.5.1.78), encoded by BWG_RS14975. Rhea 17175, 17173; KEGG R01918; MetaNetX MNXR100437.
- Acetyl-CoA + Spermidine => N1-Acetylspermidine + CoA + H+ in the cytosol. Spermidine acetyltransferase (EC 2.3.1.57), encoded by BWG_RS07750. Rhea 28153, 28151; MetaNetX MNXR104491.
- Acetyl-CoA + Spermidine => CoA + H+ + N8-Acetylspermidine in the cytosol. Spermidine acetyltransferase (N8) (EC 2.6.1.29, 2.3.1.57), encoded by BWG_RS07750. Rhea 28272, 28273; MetaNetX MNXR104492.
- N2-Acetyl-L-ornithine + H2O => Acetate + Ornithine in the cytosol. Acetylornithine deacetylase (EC 3.5.1.16, 3.5.1.14), encoded by BWG_RS20025. Rhea 15941, 15942; KEGG R00669; MetaNetX MNXR95377.
- Carbamoyl phosphate + Ornithine <=> L-Citrulline + H+ + Phosphate in the cytosol. Ornithine carbamoyltransferase (EC 2.1.3.3), encoded by BWG_RS21915. Rhea 19514, 19516; KEGG R01398; MetaNetX MNXR102137.
- L-Aspartate + ATP + L-Citrulline => AMP + N(omega)-(L-Arginino)succinate + H+ + Diphosphate in the cytosol. Argininosuccinate synthase (EC 6.3.4.5), encoded by BWG_RS15900. Rhea 10933, 10935; KEGG R01954; MetaNetX MNXR138060.
- N(omega)-(L-Arginino)succinate <=> L-Arginine + Fumarate in the cytosol. Argininosuccinate lyase (EC 4.3.2.1), encoded by BWG_RS20040. Rhea 24021, 24020; KEGG R01086; MetaNetX MNXR138059.
- L-Arginine + H+ => Agmatine + CO2 in the cytosol. Arginine decarboxylase (EC 4.1.1.19), encoded by BWG_RS21210. Rhea 17641, 17642; KEGG R00566; MetaNetX MNXR95940.
- Agmatine + H2O => Putrescine + Urea in the cytosol. Agmatinase (EC 3.5.3.11), encoded by BWG_RS14710. Rhea 13929, 13931; KEGG R01157; MetaNetX MNXR95554.
- 2-Oxoglutarate + Putrescine => 4-Aminobutanal + L-Glutamate in the cytosol. Putrescine Transaminase (EC 2.6.1.29, 2.6.1.82), encoded by BWG_RS15415. Rhea 23817, 23819; KEGG R01155; MetaNetX MNXR103337.
- 4-Aminobutanal + H2O + NAD+ => 4-Aminobutanoate + 2 H+ + NADH in the cytosol. Aminobutyraldehyde dehydrogenase (EC 1.2.1.19, 1.2.1.3, 1.2.1.-), encoded by BWG_RS07040. Rhea 19108, 19105; KEGG R02549; MetaNetX MNXR95191.
- 4-Aminobutanoate + 2-Oxoglutarate => L-Glutamate + Succinic semialdehyde in the cytosol. 4-aminobutyrate transaminase (EC 2.6.1.19), encoded by BWG_RS13300 or BWG_RS06275. Rhea 23353, 23352; KEGG R01648; MetaNetX MNXR95186.
- Acetyl-CoA + L-Glutamate => N-Acetyl-L-glutamate + CoA + H+ in the cytosol. N-acetylglutamate synthase (EC 2.3.1.1), encoded by BWG_RS14110. Rhea 24295, 24292; KEGG R00259; MetaNetX MNXR95259.
- N-Acetyl-L-glutamate + ATP => N-Acetyl-L-glutamyl 5-phosphate + ADP in the cytosol. Acetylglutamate kinase (EC 2.7.2.8), encoded by BWG_RS20035. Rhea 14632, 14631; KEGG R02649; MetaNetX MNXR95256.
- N-Acetyl-L-glutamate 5-semialdehyde + NADP+ + Phosphate <=> N-Acetyl-L-glutamyl 5-phosphate + H+ + NADPH in the cytosol. N-acetyl-g-glutamyl-phosphate reductase (EC 1.2.1.38), encoded by BWG_RS20030. Rhea 21590, 21591; KEGG R03443; MetaNetX MNXR95530.
- N2-Acetyl-L-ornithine + 2-Oxoglutarate <=> N-Acetyl-L-glutamate 5-semialdehyde + L-Glutamate in the cytosol. Acetylornithine transaminase (EC 2.6.1.11), encoded by BWG_RS08605 or BWG_RS16870. Rhea 18051, 18050; KEGG R02283; MetaNetX MNXR95388.
- N-Acetyl-L-glutamate 5-semialdehyde + H2O => Acetate + L-Glutamate 5-semialdehyde in the cytosol. N-acetylornithine deacetylase, encoded by BWG_RS20025. Rhea 30505, 30503; MetaNetX MNXR101860.
- L-Glutamate 5-semialdehyde => 1-Pyrroline-5-carboxylate + H2O + H+ in the cytosol. L-glutamate 5-semialdehyde dehydratase (spontaneous), spontaneous (no gene). Rhea 28237, 28234; KEGG R03314; MetaNetX MNXR99897.
- 1-Pyrroline-5-carboxylate + 2 H2O + NAD+ => L-Glutamate + H+ + NADH in the cytosol. 1-pyrroline-5-carboxylate dehydrogenase (EC 1.5.1.12, 1.2.1.88), encoded by putA [BWG_RS04810]. Rhea 16417, 16418; KEGG R00707; MetaNetX MNXR102301.
- ATP + L-Glutamate => ADP + L-Glutamate 5-phosphate in the cytosol. Glutamate 5-kinase (EC 2.7.2.11), encoded by BWG_RS01235. Rhea 14878, 14880; KEGG R00239; MetaNetX MNXR100277.
- L-Glutamate 5-phosphate + H+ + NADPH => L-Glutamate 5-semialdehyde + NADP+ + Phosphate in the cytosol. Glutamate-5-semialdehyde dehydrogenase (EC 1.2.1.41), encoded by BWG_RS01240. Rhea 19541, 19543; KEGG R03313; MetaNetX MNXR99896.
- 2-keto-4-methylthiobutyrate + L-Glutamate => 2-Oxoglutarate + L-Methionine in the cytosol. 2-keto-4-methylthiobutyrate transamination (EC 2.6.1.57, 2.6.1.5), encoded by BWG_RS20880. Rhea 25799, 25797; KEGG R07396; MetaNetX MNXR95923.
- 2-Oxoglutarate + N2-Succinyl-L-ornithine => L-Glutamate + N2-Succinyl-L-glutamate 5-semialdehyde in the cytosol. Succinylornithine transaminase (EC 2.6.1.81), encoded by BWG_RS08605. Rhea 16954, 16953; KEGG R04217; MetaNetX MNXR104477.
- H2O + NAD+ + N2-Succinyl-L-glutamate 5-semialdehyde => 2 H+ + NADH + N2-Succinyl-L-glutamate in the cytosol. Succinylglutamic semialdehyde dehydrogenase (EC 1.2.1.71), encoded by BWG_RS08595. Rhea 10813, 10812; KEGG R05049; MetaNetX MNXR104368.
- H2O + N2-Succinyl-L-glutamate => L-Glutamate + Succinate in the cytosol. Succinylglutamate desuccinylase (EC 3.5.1.96), encoded by BWG_RS08585. Rhea 15170, 15172; KEGG R00411; MetaNetX MNXR104362.
- 1-Pyrroline-5-carboxylate + 2 H+ + NADPH => NADP+ + L-Proline in the cytosol. Pyrroline-5-carboxylate reductase (EC 1.5.1.2), encoded by BWG_RS01530. Rhea 14111, 14112; KEGG R01251; MetaNetX MNXR102302.
- FAD + L-Proline => 1-Pyrroline-5-carboxylate + FADH2 + H+ in the cytosol. Proline dehydrogenase (EC 1.5.-.-, 1.5.99.8), encoded by putA [BWG_RS04810]. Rhea 26124, 26127; KEGG R10507; MetaNetX MNXR103187.
- H+ + NADH + Succinic semialdehyde <=> Gamma-hydroxybutyrate + NAD+ in the cytosol. Gamma-hydroxybutyrate dehydrogenase (NADH) (EC 1.1.1.61), encoded by BWG_RS19625. Rhea 23948, 23950; KEGG R01644; MetaNetX MNXR100140.
- H2O + NADP+ + Succinic semialdehyde => 2 H+ + NADPH + Succinate in the cytosol. Succinate-semialdehyde dehydrogenase (NADP) (EC 1.2.1.79, 1.2.1.16), encoded by BWG_RS13295 or BWG_RS07455. Rhea 13216, 13215; KEGG R00714; MetaNetX MNXR104541.
- H2O + NAD+ + Succinic semialdehyde => 2 H+ + NADH + Succinate in the cytosol. Succinate-semialdehyde dehydrogenase (NAD) (EC 1.2.1.16, 1.2.1.24), encoded by BWG_RS07455. Rhea 13218, 13219; KEGG R00713; MetaNetX MNXR104540.
- L-Arginine + Succinyl-CoA => CoA + H+ + N2-Succinyl-L-arginine in the cytosol. Arginine succinyltransferase (EC 2.3.1.109), encoded by BWG_RS08600. Rhea 15185, 15187; KEGG R00832; MetaNetX MNXR96115.
- 2 H2O + 2 H+ + N2-Succinyl-L-arginine => CO2 + 2 Ammonium + N2-Succinyl-L-ornithine in the cytosol. Succinylarginine dihydrolase (EC 3.5.3.23), encoded by BWG_RS08590. Rhea 19534, 19535; KEGG R04189; MetaNetX MNXR104239.
- H+ + Ornithine => CO2 + Putrescine in the cytosol. Ornithine Decarboxylase (EC 4.1.1.17), encoded by BWG_RS14855. Rhea 22964, 22967; KEGG R00670; MetaNetX MNXR102209.
- H2O + L-Prolinylglycine => Glycine + L-Proline in the cytosol. Aminopeptidase (pro-gly), encoded by BWG_RS21945 or BWG_RS01210 or BWG_RS12600 or BWG_RS04370. Rhea 28802, 28799; MetaNetX MNXR95829.
- L-Arginine + H+ => Agmatine + CO2 in the periplasm. Arginine decarboxylase (EC 4.1.1.19), encoded by BWG_RS14715. Rhea 17641, 17642; KEGG R00566; MetaNetX MNXR95940.
- 2 ATP + L-Glutamine + H2O + Bicarbonate => 2 ADP + Carbamoyl phosphate + L-Glutamate + 2 H+ + Phosphate in the cytosol. Carbamoyl-phosphate synthase (glutamine-hydrolysing) (EC 6.3.5.5), encoded by BWG_RS00165 and BWG_RS00170. Rhea 18635, 18633; KEGG R00575; MetaNetX MNXR96485.

Genes: BWG_RS13300, BWG_RS06275, BWG_RS07040, BWG_RS14110, BWG_RS20035, BWG_RS00610, BWG_RS20025, BWG_RS08605, BWG_RS16870, BWG_RS14710, BWG_RS20030, BWG_RS00615, BWG_RS21945, BWG_RS01210, BWG_RS12600, BWG_RS04370, BWG_RS21210, BWG_RS14715, BWG_RS20040, BWG_RS15900, BWG_RS08600, BWG_RS00165, BWG_RS00170, BWG_RS01240, BWG_RS19625, BWG_RS01235, BWG_RS14975, BWG_RS00810, putA, BWG_RS21915, BWG_RS14855, BWG_RS01530, BWG_RS15415, BWG_RS08590, BWG_RS08585, BWG_RS08595, BWG_RS13295, BWG_RS07455, BWG_RS07750, BWG_RS20880

Subsystem: Arginine and Proline Metabolism